Lipoprotein biosynthesis (signal peptide cleavage) in Neisseria gonorrhoeae (strain ATCC 700825 / FA 1090)

Class: Protein modification

Member: Lipoprotein signal peptidase, gene lspA (NGO_0071), UniProt Q5FAF3, EC 3.4.23.36
  Release of signal peptides from bacterial membrane prolipoproteins. Hydrolyzes -Xaa-Yaa-Zaa-|-(S,diacylglyceryl)Cys-, in which Xaa is hydrophobic (preferably Leu), and Yaa (Ala or Ser) and Zaa (Gly or Ala) have small, neutral side chains.
  Location: Cell inner membrane; Multi-pass membrane protein
  Evidence for the pathway: by sequence model
